Organism: Homo sapiens
Type: enzyme
Location: Membrane; Single-pass type I membrane protein
General function: Involved in protein binding
Specific function: Cooperates with LY96 and CD14 to mediate the innate immune response to bacterial lipopolysaccharide (LPS). Acts via MYD88, TIRAP and TRAF6, leading to NF-kappa-B activation, cytokine secretion and the inflammatory response
Domains: LRR_1 (PF00560), TIR (PF01582)

Associated metabolites
Dodecanoic acid (PMID 10592235); Lipopolysaccharide

Gene Ontology
Component: cell part; membrane part; intrinsic to membrane; integral to membrane
Function: binding; protein binding; molecular transducer activity; signal transducer activity; receptor activity; transmembrane receptor activity
Process: biological regulation; regulation of biological process; regulation of cellular process; signal transduction; immune system process; immune response; response to stimulus; response to stress; defense response; innate immune response

References
PMID 14702039, PMID 15489334, PMID 15164053, PMID 15340161, PMID 9435236, PMID 9237759, PMID 11104518, PMID 10835634, PMID 18810425, PMID 11081518, PMID 11706042, PMID 15356101, PMID 17803912, PMID 19252480, PMID 11514453, PMID 15829498

Protein: Toll-like receptor 4 (gene TLR4, UniProt O00206, HMDBP02639, locus 9q33.1); also called CD284 antigen, hToll